A lipid-related gene of Arabidopsis thaliana (LIPID MAPS Proteome Database).

Function: Carrier protein that may be involved in membrane- trafficking events associated with cell plate formation during cytokinesis. Binds to some hydrophobic molecules such as phosphoinositides and promotes their transfer between the different cellular sites (By similarity). {ECO:0000250}.
Similarity: Belongs to the patellin family. {ECO:0000305}.
Similarity: Contains 1 CRAL-TRIO domain. {ECO:0000255 PROSITE- ProRule:PRU00056}.
Similarity: Contains 1 GOLD domain. {ECO:0000255 PROSITE- ProRule:PRU00096}.
Subcellular Location: Membrane {ECO:0000250}; Peripheral membrane protein {ECO:0000250}. Cytoplasm {ECO:0000250}. Note=Mainly membrane-associated. Also cytoplasmic (By similarity). {ECO:0000250}.
Subunit: Interacts with the deubiquitinating enzyme AMSH3. {ECO:0000269 PubMed:20543027}.
GO function: lipid binding (IEA); protease binding (IPI); transporter activity (IEA)
GO process: cell cycle (IEA); cell division (IEA)
GO component: chloroplast (IDA); Golgi apparatus (IDA); integral component of membrane (IEA); plasma membrane (IDA)
Domains: CRAL-TRIO domain; CRAL/TRIO, N-terminal domain; Cellular retinaldehyde binding/alpha-tocopherol transport; GOLD

Together, these records describe PATL2, patellin 2 (Arabidopsis thaliana).